Reaction: diphosphate (MNXM11) + 2 H(+) (MNXM1) + NADP(+) (MNXM5) + C30 botryococcene (MNXM730979) = Presqualene diphosphate (MNXM738582) + NADPH (MNXM738702)
Mass and charge balanced.

The same reaction in each source database:
- KEGG: C30 Botryococcene + NADP+ + Diphosphate <=> Presqualene diphosphate + NADPH + H+

Names: C30 botryococcene:NADP+ oxidoreductase; botryococcene synthase
EC numbers: 1.3.1.97 (botryococcene synthase)
Source identifiers: KEGG R10194
MetaNetX MNXR150771
